Regulation of CGAS activity by PARP1 (Human)
Organism: Homo sapiens
Type: Gene Ontology causal activity model
Gene products: CGAS, PARP1, PRKDC

Activities:
1. protein serine/threonine kinase activity, enabled by PRKDC [PMID 35460603]
   input: PARP1 [PMID 35460603]
   occurs in: nucleus [PMID 32103174]
   part of: DNA damage response [PMID 35460603]
   directly positively regulates (+) step 2 (PARP1 NAD+-protein-aspartate ADP-ribosyltransferase activity) [PMID 35460603]
2. NAD+-protein-aspartate ADP-ribosyltransferase activity, enabled by PARP1 [PMID 35460603]
   input: CGAS [PMID 35460603]
   occurs in: cytosol [PMID 35460603]
   part of: negative regulation of cGAS/STING signaling pathway [PMID 35460603]
   directly negatively regulates (-) step 3 (CGAS double-stranded DNA binding) [PMID 35460603]
3. double-stranded DNA binding, enabled by CGAS [PMID 35460603]
   occurs in: cytosol [PMID 32792394]
   part of: cGAS/STING signaling pathway [PMID 35460603]